EIF2B5: innate immunity interactions
Curated in InnateDB. Organism: Homo sapiens.

APP interacts with EIF2B5 (physical association). protein array, PMID 21832049